HIS7 (SGD:S000000452)
Organism: Saccharomyces cerevisiae S288C
Type: Gene Ontology causal activity model

Annotated activities:
- HIS7 has glutaminase activity [PMID 10733892]
- HIS7 has imidazoleglycerol-phosphate synthase activity [PMID 10733892]
- HIS7 acts in L-histidine biosynthetic process [PMID 14190241]
Other statements:
- HIS7 (located in cytoplasm) [PMID 14190241]